Protein complexes predicted from mass spectrometry experiments, hu.MAP 3.0, confidence level 1 of 6 (1 is the highest)
Organism: Homo sapiens
Each line gives the genes, then the name.

ZKSCAN8, ZSCAN30 -> Complex 02120.1
HOXD4, ANKHD1 -> Complex 02121.1
POTEF, PROK2 -> Complex 02122.1
SYNGR3, DUOXA2 -> Complex 02123.1
TGFB1I1, PCDHGA7 -> Complex 02124.1
ITGAM, CYP3A43 -> Complex 02125.1
BLOC1S3, BLOC1S2, BLOC1S5, BORCS7, DTNBP1, BLOC1S4, BLOC1S6 -> Complex 02126.1
SP1, ST3GAL5 -> Complex 02127.1
FAM90A26, BRD4, FAM90A1 -> Complex 02128.1
ARHGEF35, C16orf96, GRB2, SOS2, ARHGEF5, GLS2, ERRFI1 -> Complex 02129.1
DENND2B, KIAA1958 -> Complex 02130.1
PCYT1A, IP6K3 -> Complex 02131.1
SLC25A14, NEK4, SLC25A30, GLMP -> Complex 02132.1
PLSCR1, DAZAP2, REEP1, LHFPL6 -> Complex 02133.1
SLAMF7, TBC1D23 -> Complex 02134.1
PFKM, PC, TUFM, GFM2 -> Complex 02135.1
PTPN2, MUTYH -> Complex 02136.1
TTC3, SPANXN2, RNF214 -> Complex 02137.1
ATP1B2, CD81, TSPAN31, BCL2L13 -> Complex 02138.1
COQ9, OAT, THEM5 -> Complex 02139.1
TK1, CRIP1 -> Complex 02140.1
COL1A1, COL1A2, UBXN11 -> Complex 02141.1
GSTT1, CIDEC -> Complex 02142.1
HOXA1, ZMIZ2 -> Complex 02143.1
LRRC4, LRRC4C -> Complex 02144.1
MAGEA10, NCOA2, QSER1, FAM216A, FOXJ2 -> Complex 02145.1
MYBBP1A, TUBA8 -> Complex 02146.1
GRPEL2, NT5DC2 -> Complex 02147.1
MAP7D1, SH3PXD2A -> Complex 02148.1
DCAF8L1, DCAF8 -> Complex 02149.1
PTPN13, GALNT3, NBR1, DDX60L, DZIP1, ZCCHC10, SETDB2, SENP7 -> Complex 02150.1
MAN1A2, GRK2, GRK3 -> Complex 02151.1
PCBP1, SRARP -> Complex 02152.1
TCL1A, ODR4, DNMT3B, PCDHA4, DNMT3A -> Complex 02153.1
RIC1, GTSF1, RGP1 -> Complex 02154.1
ZFY, ZFX -> Complex 02155.1
ICAM1, NAXD -> Complex 02156.1
TMEM255A, LDLRAD3, WWP1 -> Complex 02157.1
TMEM31, VPS13D, UBQLN1 -> Complex 02158.1
IFRD1, CD70, ATRIP, MINPP1 -> Complex 02159.1
